Organism: Mus musculus
Source: MitoCarta3.0 (Rath et al. 2021, PMID:33174596)

Members (6):
- Ppif (peptidylprolyl isomerase F (cyclophilin F)): (matrix)
- Slc25a31 (solute carrier family 25 (mitochondrial carrier; adenine nucleotide translocator), member 31): (inner membrane)
- Slc25a4 (solute carrier family 25 (mitochondrial carrier, adenine nucleotide translocator), member 4): (inner membrane)
- Slc25a5 (solute carrier family 25 (mitochondrial carrier, adenine nucleotide translocator), member 5): (inner membrane)
- Vdac1 (voltage-dependent anion channel 1): (outer membrane)
- Vdac3 (voltage-dependent anion channel 3): (outer membrane)

Mitochondrial pathway: Mitochondrial permeability transition pore
Parent terms: is a Calcium homeostasis
